Reaction: UDP (MNXM1102128) + a beta-glucosyl-hydroxymethylcytosine in DNA (MNXM16333) + H(+) (MNXM1) = UDP-alpha-D-glucose (MNXM1364019) + a 5-hydroxymethylcytosine in DNA (MNXM726898)
Mass and charge balanced.
Compounds:
- UDP (MNXM1102128; chebi:58223), C9H11N2O12P2, charge -3, SMILES O=C1C=CN([C@@H]2O[C@H](COP(=O)([O-])OP(=O)([O-])[O-])[C@@H](O)[C@H]2O)C(=O)N1
- a beta-glucosyl-hydroxymethylcytosine in DNA (MNXM16333; metacycM:Beta-Glycosylated-Hydroxymethylated-DNAs), C16H23N3O16P2*2, charge -2, SMILES [*]OP(=O)([O-])OC[C@H]1O[C@@H](N2C=C(CO[C@@H]3O[C@H](CO)[C@@H](O)[C@H](O)[C@H]3O)C(N)=NC2=O)C[C@@H]1OP(=O)([O-])O[*]
- H(+) (MNXM1; mnx:PROTON), H, charge 1, SMILES [H+]
- UDP-alpha-D-glucose (MNXM1364019; chebi:58885), C15H22N2O17P2, charge -2, SMILES O=C1C=CN([C@@H]2O[C@H](COP(=O)([O-])OP(=O)([O-])O[C@H]3O[C@H](CO)[C@@H](O)[C@H](O)[C@H]3O)[C@@H](O)[C@H]2O)C(=O)N1
- a 5-hydroxymethylcytosine in DNA (MNXM726898; metacycM:DNA-Hydroxymethyl-cytosines), C10H13N3O11P2*2, charge -2, SMILES [*]OP(=O)([O-])OC[C@H]1O[C@@H](N2C=C(CO)C(N)=NC2=O)C[C@@H]1OP(=O)([O-])O[*]

The same reaction in each source database:
- MetaCyc: UDP-alpha-D-glucose + a 5-hydroxymethylcytosine in DNA => UDP + a beta-glucosyl-hydroxymethylcytosine in DNA + H+
- ModelSEED: DNA-Hydroxymethyl-cytosines + UDP-GLUCOSE = UDP + Beta-Glycosylated-Hydroxymethylated-DNAs
- ModelSEED: UDP-glucose + DNA-Hydroxymethyl-cytosines = UDP + Beta-Glycosylated-Hydroxymethylated-DNAs

Names: DNA beta-glucosyltransferase; 2.4.1.27-RXN.c; T4 phage beta-glucosyltransferase; T4-HMC-beta-glucosyl transferase; T4-beta-glucosyl transferase; UDP glucose-DNA beta-glucosyltransferase; UDP-glucose:DNA beta-D-glucosyltransferase; uridine diphosphoglucose-deoxyribonucleate beta-glucosyltransferase
EC numbers: 2.4.1.27 (DNA beta-glucosyltransferase)
Source identifiers: MetaCyc 2.4.1.27-RXN, ModelSEED rxn17591, ModelSEED rxn46063
MetaNetX MNXR143747
